L-valine biosynthesis in Methanococcus aeolicus

Class: Amino-acid biosynthesis

Sub-pathway: L-valine from pyruvate
Step 1 of 4: Probable acetolactate synthase large subunit, gene ilvB, UniProt O08353, EC 2.2.1.6
  2 pyruvate + H(+) = (2S)-2-acetolactate + CO2 [RHEA:25249]
  Cofactors: Mg(2+), thiamine diphosphate
